Caption: Schematic representation of free radical production in sperm cells and drug treatments. Free radicals in sperm are produced in two main sources: cell membrane in the acrosome (indicated with labels 1 and 2) and mitochondria (labels 3 and 4). Normally, in the presence of capacitation factors, calcium ions go through calcium channels (CatSper) and bind NOX5, which produce superoxide radicals. Apocynin acts as an inhibitor of NOX5, as a result a decrease in the superoxide production is seen (label 1). In label 2, an alternative pathway for NOX5-dependent free radical production under uncapacitating conditions is presented. Under uncapacitating conditions, there are no calcium ions in the culture medium. However, the presence of calcium ion reservoirs in vesicles containing CatSper channels in the acrosome has been previously reported., We propose that progesterone can activate intracellular CatSper channels allowing the release of calcium ions to the cytosol and therefore activate NOX5 and increase free radical production under uncapacitating conditions.
Paper: Nanoscale MRI for Selective Labeling and Localized Free Radical Measurements in the Acrosomes of Single Sperm Cells. Claudia Reyes-San-Martin, et al. ACS Nano. 2022 Jul 26;16(7):10701-10710. PMC9331174, F7
Pathway figure: Nanoscale MRI for Selective Labeling and Localized Free Radical Measurements in the Acrosomes of Single Sperm Cells
